A compound

[Properties]
- Formula: C7H16N2O4
- Exact mass: 192.1110
- Mol weight: 192.21

[Reactions]
- this compound + 2 Reduced ferredoxin + Oxygen + 2 H+ <=> Rhizobitoxine + 2 Oxidized ferredoxin + 2 H2O (R12074, EC 1.14.19.61)

This compound is Dihydrorhizobitoxine.
KEGG compound C21888
Also called: (2S)-2-Amino-4-[(2R)-2-amino-3-hydroxypropoxy]butanoate
